Pdcd7 (MGI:MGI:1859170)
Organism: Mus musculus
Type: Gene Ontology causal activity model

Annotated activities:
- Pdcd7 has no recorded molecular function [GO_REF:0000015]
- Pdcd7 acts causally upstream of or within positive regulation of T cell apoptotic process [PMID 10037816]
- Pdcd7 acts causally upstream of or within regulation of transcription by RNA polymerase I [PMID 10037816]
- Pdcd7 acts causally upstream of or within positive regulation of apoptotic signaling pathway [PMID 10037816]